Reaction: ATP (MNXM3) + L-serine (MNXM737787) + L-tyrosine (MNXM76) = ADP (MNXM40333) + Ser-Tyr (MNXM732582) + phosphate (MNXM9)
Not balanced or not checked.

The same reaction in each source database:
- ModelSEED: ATP + L-Serine + L-Tyrosine = ADP + Phosphate + H+ + Ser-Tyr

Names: L-amino acid ligase (Ser-Tyr); LAAL31

Source identifiers: ModelSEED rxn09921
MetaNetX MNXR145376
